Cadmium (part 25 of 30)
Mus musculus, Comparative Toxicogenomics Database, MeSH D002104

- pyrazolanthrone inhibits the reaction [Cadmium results in increased expression of VCAM1 mRNA] (PMID 19609071)
- pyrazolanthrone inhibits the reaction [Cadmium results in increased expression of VCAM1 protein] (PMID 19609071)
- [Cadmium Chloride results in increased abundance of Cadmium] which results in increased expression of VDAC1 mRNA (PMID 37236586)
- [Cadmium Chloride results in increased abundance of Cadmium] which results in decreased expression of VDAC2 protein (PMID 32199951)
- [Cadmium Chloride results in increased abundance of Cadmium] which results in decreased expression of VEGFA mRNA (PMID 29373603)
- [Cadmium Chloride results in increased abundance of Cadmium] which results in increased expression of VEGFA protein (PMID 34791780)
- caffeic acid phenethyl ester inhibits the reaction [[Cadmium Chloride results in increased abundance of Cadmium] which results in increased expression of VEGFA protein] (PMID 34791780)
- [Carbon Tetrachloride co-treated with Cadmium] results in increased expression of VEGFA mRNA (PMID 33866181)
- [Carbon Tetrachloride co-treated with Cadmium] results in increased expression of VEGFA protein (PMID 33866181)
- [Cadmium Chloride results in increased abundance of Cadmium] which results in increased expression of VGF mRNA (PMID 37325564)
- [Cadmium Chloride results in increased abundance of Cadmium] which results in increased expression of VIM mRNA (PMID 36200916)
- [Cadmium Chloride results in increased abundance of Cadmium] which results in increased expression of VKORC1 mRNA (PMID 37236586)
- Acetylcysteine inhibits the reaction [Cadmium results in increased expression of VMA21 mRNA] (PMID 38896780)
- [Cadmium Chloride results in increased abundance of Cadmium] which affects the expression of VMA21 mRNA (PMID 37236586)
- [Cadmium Chloride results in increased abundance of Cadmium] which results in increased expression of VMA21 mRNA (PMID 37236586)
- [Cadmium Chloride results in increased abundance of Cadmium] which results in increased expression of VMAC mRNA (PMID 37236586)
- [Cadmium Chloride results in increased abundance of Cadmium] which results in increased expression of VMN1R51 mRNA (PMID 37236586)
- [Cadmium Chloride results in increased abundance of Cadmium] which results in decreased expression of VMP1 mRNA (PMID 37236586)
- [Cadmium Chloride results in increased abundance of Cadmium] which results in increased expression of VMP1 mRNA (PMID 37325564)
- [Cadmium Chloride results in increased abundance of Cadmium] which results in increased expression of VPS11 mRNA (PMID 37325564)
- [Cadmium Chloride results in increased abundance of Cadmium] which results in increased expression of VPS18 mRNA (PMID 37236586)
- [Cadmium Chloride results in increased abundance of Cadmium] which affects the expression of VPS26A mRNA (PMID 28111341)
- [Cadmium Chloride results in increased abundance of Cadmium] which results in increased expression of VPS4B mRNA (PMID 37325564)
- [Cadmium Chloride results in increased abundance of Cadmium] which results in increased expression of VPS50 mRNA (PMID 37236586)
- [Cadmium Chloride results in increased abundance of Cadmium] which results in decreased expression of VPS52 mRNA (PMID 37236586)
- [Cadmium Chloride results in increased abundance of Cadmium] which results in increased expression of VPS8 mRNA (PMID 37236586)
- [Cadmium Chloride results in increased abundance of Cadmium] which results in decreased expression of VPS9D1 mRNA (PMID 28111341)
- [Cadmium Chloride results in increased abundance of Cadmium] which results in increased expression of VSIG10L mRNA (PMID 28111341)
- [Cadmium Chloride results in increased abundance of Cadmium] which results in increased expression of VTI1B mRNA (PMID 28111341)
- [Cadmium Chloride results in increased abundance of Cadmium] which results in decreased expression of VWA3A mRNA (PMID 37236586)
- [Cadmium Chloride results in increased abundance of Cadmium] which results in increased expression of VWCE mRNA (PMID 37236586)
- [Cadmium Chloride results in increased abundance of Cadmium] which results in decreased expression of WAC mRNA (PMID 37236586)
- [Cadmium Chloride results in increased abundance of Cadmium] which results in increased expression of WAPL mRNA (PMID 28111341)
- [Cadmium Chloride results in increased abundance of Cadmium] which results in decreased expression of WASHC5 mRNA (PMID 37236586)
- [Cadmium Chloride results in increased abundance of Cadmium] which results in decreased expression of WBP1L mRNA (PMID 37236586)
- [Cadmium Chloride results in increased abundance of Cadmium] which results in increased expression of WDFY2 mRNA (PMID 37236586)
- [Cadmium Chloride results in increased abundance of Cadmium] which results in increased expression of WDFY4 mRNA (PMID 37236586)
- [Cadmium Chloride results in increased abundance of Cadmium] which affects the expression of WDR20 mRNA (PMID 37236586)
- [Cadmium Chloride results in increased abundance of Cadmium] which results in decreased expression of WDR26 mRNA (PMID 37236586)
- [Cadmium Chloride results in increased abundance of Cadmium] which results in increased expression of WDR33 mRNA (PMID 28111341)
- [Cadmium Chloride results in increased abundance of Cadmium] which results in decreased expression of WDR36 mRNA (PMID 37236586)
- [Cadmium Chloride results in increased abundance of Cadmium] which results in decreased expression of WDR43 mRNA (PMID 37236586)
- [Cadmium Chloride results in increased abundance of Cadmium] which results in increased expression of WDR48 mRNA (PMID 37236586)
- [Cadmium Chloride results in increased abundance of Cadmium] which results in increased expression of WDR59 mRNA (PMID 37236586)
- [Cadmium Chloride results in increased abundance of Cadmium] which results in decreased expression of WDR6 mRNA (PMID 37236586)
- [Cadmium Chloride results in increased abundance of Cadmium] which results in decreased expression of WDR75 mRNA (PMID 37236586)
- [Cadmium Chloride results in increased abundance of Cadmium] which results in increased expression of WDR75 mRNA (PMID 37325564)
- [Cadmium Chloride results in increased abundance of Cadmium] which results in increased expression of WDR76 mRNA (PMID 37236586)
- [Cadmium Chloride results in increased abundance of Cadmium] which results in decreased expression of WDR82 mRNA (PMID 37236586)
- [Cadmium Chloride results in increased abundance of Cadmium] which results in decreased expression of WDR83OS mRNA (PMID 37236586)
- [Cadmium Chloride results in increased abundance of Cadmium] which results in decreased expression of WDR91 mRNA (PMID 37236586, 37325564)
- [Cadmium Chloride results in increased abundance of Cadmium] which results in increased expression of WEE1 mRNA (PMID 37236586)
- [Cadmium Chloride results in increased abundance of Cadmium] which results in increased expression of WFDC17 mRNA (PMID 37236586)
- [Cadmium Chloride results in increased abundance of Cadmium] which results in decreased expression of WFDC21 mRNA (PMID 37236586)
- [Cadmium Chloride results in increased abundance of Cadmium] which results in increased expression of WFS1 mRNA (PMID 37236586)
- [Cadmium Chloride results in increased abundance of Cadmium] which results in decreased expression of WHAMM mRNA (PMID 37325564)
- [Cadmium Chloride results in increased abundance of Cadmium] which results in increased expression of WIPF3 mRNA (PMID 37236586)
- [Cadmium Chloride results in increased abundance of Cadmium] which results in increased expression of WNK1 mRNA (PMID 28111341)
- [Cadmium Chloride results in increased abundance of Cadmium] which results in decreased expression of WNK2 mRNA (PMID 37325564)
- [Cadmium Chloride results in increased abundance of Cadmium] which results in decreased expression of WNK4 mRNA (PMID 28111341)
- [Cadmium Chloride results in increased abundance of Cadmium] which results in increased expression of WNT2 mRNA (PMID 37236586)
- [Cadmium Chloride results in increased abundance of Cadmium] which results in decreased expression of WNT5A mRNA (PMID 36114956)
- [Cadmium Chloride results in increased abundance of Cadmium] which results in decreased expression of WNT7A mRNA (PMID 37325564)
- [Cadmium Chloride results in increased abundance of Cadmium] which results in decreased expression of WNT9A mRNA (PMID 37325564)
- [Cadmium Chloride results in increased abundance of Cadmium] which results in increased expression of WRB mRNA (PMID 37325564)
- [Cadmium Chloride results in increased abundance of Cadmium] which results in increased expression of WSCD2 mRNA (PMID 37325564)
- [Cadmium Chloride results in increased abundance of Cadmium] which affects the expression of WTAP mRNA (PMID 37236586)
- [Cadmium Chloride results in increased abundance of Cadmium] which results in decreased expression of WTAP mRNA (PMID 37236586)
- [Cadmium Chloride results in increased abundance of Cadmium] which affects the expression of WWC1 mRNA (PMID 37236586)
- [Cadmium Chloride results in increased abundance of Cadmium] which results in decreased expression of WWC2 mRNA (PMID 37236586)
- [Cadmium Chloride results in increased abundance of Cadmium] which results in increased expression of WWOX mRNA (PMID 37236586)
- [Cadmium Chloride results in increased abundance of Cadmium] which results in decreased expression of WWTR1 mRNA (PMID 37236586)
- [Cadmium Chloride results in increased abundance of Cadmium] which affects the expression of XBP1 mRNA (PMID 37236586)
- [Cadmium Chloride results in increased abundance of Cadmium] which results in increased expression of XBP1 mRNA (PMID 37236586)
- [Cadmium Chloride results in increased abundance of Cadmium] which results in decreased expression of XKR6 mRNA (PMID 37325564)
- [Cadmium Chloride results in increased abundance of Cadmium] which results in increased expression of XKR9 mRNA (PMID 37236586)
- [Cadmium Chloride results in increased abundance of Cadmium] which results in increased expression of XKRX mRNA (PMID 37236586)
- [Tetradecanoylphorbol Acetate co-treated with [Cadmium Chloride results in increased abundance of Cadmium]] affects the expression of XLR3B mRNA (PMID 31904401)
- [Cadmium Chloride results in increased abundance of Cadmium] which results in increased expression of XNDC1 mRNA (PMID 37236586)
- [Cadmium Chloride results in increased abundance of Cadmium] which results in decreased expression of XPC mRNA (PMID 37236586)
- [Cadmium Chloride results in increased abundance of Cadmium] which results in decreased expression of XPO1 mRNA (PMID 37325564)
- pyrazolanthrone inhibits the reaction [Cadmium results in increased expression of XPO1 protein] (PMID 33396178)
- [Cadmium Chloride results in increased abundance of Cadmium] which results in decreased expression of XPO6 mRNA (PMID 37236586)
- [Cadmium Chloride results in increased abundance of Cadmium] which results in decreased expression of XRN2 mRNA (PMID 37236586)
- [Cadmium Chloride results in increased abundance of Cadmium] which results in increased expression of XXYLT1 mRNA (PMID 37236586)
- [Cadmium Chloride results in increased abundance of Cadmium] which results in increased expression of XYLB mRNA (PMID 37236586)
- [Cadmium Chloride results in increased abundance of Cadmium] which results in decreased expression of YBX1 mRNA (PMID 37236586)
- [Cadmium Chloride results in increased abundance of Cadmium] which results in increased expression of YEATS2 mRNA (PMID 37236586)
- [Cadmium Chloride results in increased abundance of Cadmium] which results in increased expression of YIF1B mRNA (PMID 37236586)
- [Cadmium Chloride results in increased abundance of Cadmium] which results in increased expression of YIPF2 mRNA (PMID 28111341)
- [Cadmium Chloride results in increased abundance of Cadmium] which results in decreased expression of YPEL2 mRNA (PMID 37236586)
- [Cadmium Chloride results in increased abundance of Cadmium] which results in decreased expression of YPEL3 mRNA (PMID 37236586)
- [Cadmium Chloride results in increased abundance of Cadmium] which results in decreased expression of YTHDC1 mRNA (PMID 37236586)
- [Cadmium Chloride results in increased abundance of Cadmium] which affects the expression of YTHDC2 mRNA (PMID 37236586)
- [Cadmium Chloride results in increased abundance of Cadmium] which results in decreased expression of YTHDC2 mRNA (PMID 37236586)
- [Cadmium co-treated with Dietary Fats] results in decreased expression of YTHDC2 mRNA (PMID 36084736)
- [Cadmium co-treated with Dietary Fats] results in increased expression of YTHDF2 mRNA (PMID 36084736)
- [Cadmium co-treated with Dietary Fats] results in increased expression of YTHDF2 protein (PMID 36084736)
- Palmitic Acid promotes the reaction [Cadmium results in increased expression of YTHDF2 protein] (PMID 36084736)
- phenyl-N-tert-butylnitrone inhibits the reaction [Palmitic Acid promotes the reaction [Cadmium results in increased expression of YTHDF2 protein]] (PMID 36084736)
- [Cadmium Chloride results in increased abundance of Cadmium] which results in decreased expression of YTHDF3 mRNA (PMID 37236586)
- [Cadmium co-treated with Dietary Fats] results in increased expression of YTHDF3 mRNA (PMID 36084736)
- [Cadmium co-treated with Dietary Fats] results in increased expression of YTHDF3 protein (PMID 36084736)
- [Cadmium Chloride results in increased abundance of Cadmium] which results in decreased expression of YWHAQ mRNA (PMID 37236586)
- [Cadmium Chloride results in increased abundance of Cadmium] which results in decreased expression of YWHAZ mRNA (PMID 37236586)
- [Cadmium Chloride results in increased abundance of Cadmium] which results in decreased expression of YY1 mRNA (PMID 37236586)
- [Cadmium Chloride results in increased abundance of Cadmium] which results in decreased expression of ZAN mRNA (PMID 37325564)
- [Cadmium Chloride results in increased abundance of Cadmium] which results in decreased expression of ZBTB11 mRNA (PMID 37236586)
- [Cadmium Chloride results in increased abundance of Cadmium] which results in increased expression of ZBTB12 mRNA (PMID 37236586)
- [Cadmium Chloride results in increased abundance of Cadmium] which results in decreased expression of ZBTB18 mRNA (PMID 37236586)
- [Cadmium Chloride results in increased abundance of Cadmium] which results in decreased expression of ZBTB22 mRNA (PMID 37236586)
- [Cadmium Chloride results in increased abundance of Cadmium] which results in increased expression of ZBTB3 mRNA (PMID 37236586)
- [Cadmium Chloride results in increased abundance of Cadmium] which results in increased expression of ZBTB32 mRNA (PMID 37236586)
- [Cadmium Chloride results in increased abundance of Cadmium] which results in decreased expression of ZBTB37 mRNA (PMID 37236586)
- [Cadmium Chloride results in increased abundance of Cadmium] which results in decreased expression of ZBTB39 mRNA (PMID 37236586)
- [Cadmium Chloride results in increased abundance of Cadmium] which results in decreased expression of ZBTB4 mRNA (PMID 37236586)
- [Cadmium Chloride results in increased abundance of Cadmium] which results in increased expression of ZBTB40 mRNA (PMID 37236586)
- [Cadmium Chloride results in increased abundance of Cadmium] which results in decreased expression of ZBTB44 mRNA (PMID 37236586)
- [Cadmium Chloride results in increased abundance of Cadmium] which results in increased expression of ZBTB47 mRNA (PMID 28111341)
- [Cadmium Chloride results in increased abundance of Cadmium] which results in increased expression of ZBTB8OS mRNA (PMID 37236586)
- [Cadmium Chloride results in increased abundance of Cadmium] which results in increased expression of ZC2HC1A mRNA (PMID 37236586)
- [Cadmium Chloride results in increased abundance of Cadmium] which results in increased expression of ZC2HC1C mRNA (PMID 37325564)
- [Cadmium Chloride results in increased abundance of Cadmium] which results in decreased expression of ZC3H12D mRNA (PMID 37236586)
- [Cadmium Chloride results in increased abundance of Cadmium] which affects the expression of ZC3H14 mRNA (PMID 28111341)
- [Cadmium Chloride results in increased abundance of Cadmium] which results in decreased expression of ZC3H15 mRNA (PMID 37236586)
- [Cadmium Chloride results in increased abundance of Cadmium] which results in decreased expression of ZC3H18 mRNA (PMID 28111341)
- [Cadmium Chloride results in increased abundance of Cadmium] which results in decreased expression of ZC3H6 mRNA (PMID 37236586)
- [Cadmium Chloride results in increased abundance of Cadmium] which results in increased expression of ZC3H6 mRNA (PMID 37325564)
- [Cadmium Chloride results in increased abundance of Cadmium] which results in increased expression of ZC3H7B mRNA (PMID 37236586)
- [Cadmium Chloride results in increased abundance of Cadmium] which results in decreased expression of ZCCHC10 mRNA (PMID 37236586)
- [Cadmium Chloride results in increased abundance of Cadmium] which results in decreased expression of ZCCHC2 mRNA (PMID 37236586)
- [Cadmium Chloride results in increased abundance of Cadmium] which results in increased expression of ZCCHC2 mRNA (PMID 28111341)
- [Cadmium Chloride results in increased abundance of Cadmium] which results in decreased expression of ZDBF2 mRNA (PMID 37325564)
- [Cadmium Chloride results in increased abundance of Cadmium] which results in decreased expression of ZDHHC13 mRNA (PMID 37236586)
- [Cadmium Chloride results in increased abundance of Cadmium] which results in increased expression of ZDHHC17 mRNA (PMID 37236586)
- [Cadmium Chloride results in increased abundance of Cadmium] which results in decreased expression of ZDHHC20 mRNA (PMID 37236586)
- [Cadmium Chloride results in increased abundance of Cadmium] which results in increased expression of ZDHHC3 mRNA (PMID 37325564)
- [Cadmium Chloride results in increased abundance of Cadmium] which results in decreased expression of ZFAND6 mRNA (PMID 37236586)
- [Cadmium Chloride results in increased abundance of Cadmium] which results in increased expression of ZFHX2 mRNA (PMID 28111341)
- [Cadmium Chloride results in increased abundance of Cadmium] which results in decreased expression of ZFHX4 mRNA (PMID 37236586)
- [Cadmium Chloride results in increased abundance of Cadmium] which results in increased expression of ZFP1006 mRNA (PMID 37236586)
- [Cadmium Chloride results in increased abundance of Cadmium] which results in increased expression of ZFP101 mRNA (PMID 37236586)
- [Cadmium Chloride results in increased abundance of Cadmium] which results in decreased expression of ZFP106 mRNA (PMID 37236586)
- [Cadmium Chloride results in increased abundance of Cadmium] which results in decreased expression of ZFP110 mRNA (PMID 37236586)
- [Cadmium Chloride results in increased abundance of Cadmium] which results in decreased expression of ZFP113 mRNA (PMID 37236586)
- [Cadmium Chloride results in increased abundance of Cadmium] which results in increased expression of ZFP119A mRNA (PMID 37236586)
- [Cadmium Chloride results in increased abundance of Cadmium] which affects the expression of ZFP12 mRNA (PMID 28111341)
- [Cadmium Chloride results in increased abundance of Cadmium] which results in decreased expression of ZFP131 mRNA (PMID 37236586)
- [Cadmium Chloride results in increased abundance of Cadmium] which results in increased expression of ZFP157 mRNA (PMID 37236586)
- [Cadmium Chloride results in increased abundance of Cadmium] which results in decreased expression of ZFP160 mRNA (PMID 37236586)
- [Cadmium Chloride results in increased abundance of Cadmium] which results in increased expression of ZFP175 mRNA (PMID 37236586)
- [Cadmium Chloride results in increased abundance of Cadmium] which results in decreased expression of ZFP2 mRNA (PMID 37236586)
- [Cadmium Chloride results in increased abundance of Cadmium] which results in decreased expression of ZFP219 mRNA (PMID 37325564)
- [Cadmium Chloride results in increased abundance of Cadmium] which results in increased expression of ZFP235 mRNA (PMID 37236586)
- [Cadmium Chloride results in increased abundance of Cadmium] which results in decreased expression of ZFP260 mRNA (PMID 37236586)
- [Cadmium Chloride results in increased abundance of Cadmium] which results in increased expression of ZFP27 mRNA (PMID 37236586)
- [Cadmium Chloride results in increased abundance of Cadmium] which results in decreased expression of ZFP275 mRNA (PMID 37236586)
- [Cadmium Chloride results in increased abundance of Cadmium] which results in decreased expression of ZFP280B mRNA (PMID 37236586)
- [Cadmium Chloride results in increased abundance of Cadmium] which results in decreased expression of ZFP280C mRNA (PMID 37236586)
- [Cadmium Chloride results in increased abundance of Cadmium] which results in increased expression of ZFP281 mRNA (PMID 37236586)
- [Cadmium Chloride results in increased abundance of Cadmium] which results in decreased expression of ZFP287 mRNA (PMID 37236586)
- [Cadmium Chloride results in increased abundance of Cadmium] which results in decreased expression of ZFP292 mRNA (PMID 37236586)
- [Cadmium Chloride results in increased abundance of Cadmium] which results in decreased expression of ZFP317 mRNA (PMID 37236586)
- [Cadmium Chloride results in increased abundance of Cadmium] which affects the expression of ZFP330 mRNA (PMID 37236586)
- [Cadmium Chloride results in increased abundance of Cadmium] which results in increased expression of ZFP354A mRNA (PMID 37236586)
- [Cadmium Chloride results in increased abundance of Cadmium] which results in decreased expression of ZFP36L1 mRNA (PMID 37236586)
- [Cadmium Chloride results in increased abundance of Cadmium] which results in decreased expression of ZFP36L2 mRNA (PMID 37236586)
- [Cadmium Chloride results in increased abundance of Cadmium] which results in decreased expression of ZFP36L3 mRNA (PMID 37325564)
- [Cadmium Chloride results in increased abundance of Cadmium] which results in decreased expression of ZFP384 mRNA (PMID 28111341)
- [Cadmium Chloride results in increased abundance of Cadmium] which results in increased expression of ZFP395 mRNA (PMID 37236586)
- [Cadmium Chloride results in increased abundance of Cadmium] which results in decreased expression of ZFP407 mRNA (PMID 37236586)
- [Cadmium Chloride results in increased abundance of Cadmium] which results in decreased expression of ZFP41 mRNA (PMID 28111341)
- [Cadmium Chloride results in increased abundance of Cadmium] which results in increased expression of ZFP426 mRNA (PMID 37236586)
- [Cadmium Chloride results in increased abundance of Cadmium] which results in increased expression of ZFP451 mRNA (PMID 28111341)
- [Cadmium Chloride results in increased abundance of Cadmium] which results in increased expression of ZFP467 mRNA (PMID 37236586)
- [Cadmium Chloride results in increased abundance of Cadmium] which results in decreased expression of ZFP51 mRNA (PMID 37236586)
- [Cadmium Chloride results in increased abundance of Cadmium] which results in decreased expression of ZFP513 mRNA (PMID 28111341)
- [Cadmium Chloride results in increased abundance of Cadmium] which results in decreased expression of ZFP518B mRNA (PMID 37236586)
- [Cadmium Chloride results in increased abundance of Cadmium] which results in increased expression of ZFP526 mRNA (PMID 37236586)
- [Cadmium Chloride results in increased abundance of Cadmium] which results in decreased expression of ZFP551 mRNA (PMID 37236586)
- [Cadmium Chloride results in increased abundance of Cadmium] which results in decreased expression of ZFP553 mRNA (PMID 37236586)
- [Cadmium Chloride results in increased abundance of Cadmium] which results in decreased expression of ZFP592 mRNA (PMID 37236586)
- [Cadmium Chloride results in increased abundance of Cadmium] which results in increased expression of ZFP593OS mRNA (PMID 37236586)
- [Cadmium Chloride results in increased abundance of Cadmium] which results in increased expression of ZFP600 mRNA (PMID 28111341)
- [Cadmium Chloride results in increased abundance of Cadmium] which results in decreased expression of ZFP622 mRNA (PMID 37236586)
- [Cadmium Chloride results in increased abundance of Cadmium] which results in decreased expression of ZFP639 mRNA (PMID 37236586)
- [Cadmium Chloride results in increased abundance of Cadmium] which results in decreased expression of ZFP644 mRNA (PMID 37236586)
- [Cadmium Chloride results in increased abundance of Cadmium] which results in decreased expression of ZFP654 mRNA (PMID 37236586)
- [Cadmium Chloride results in increased abundance of Cadmium] which results in increased expression of ZFP655 mRNA (PMID 37236586)
- [Cadmium Chloride results in increased abundance of Cadmium] which results in decreased expression of ZFP661 mRNA (PMID 37236586)
- [Cadmium Chloride results in increased abundance of Cadmium] which affects the expression of ZFP672 mRNA (PMID 28111341)
- [Cadmium Chloride results in increased abundance of Cadmium] which results in decreased expression of ZFP672 mRNA (PMID 37236586)
- [Cadmium Chloride results in increased abundance of Cadmium] which results in increased expression of ZFP708 mRNA (PMID 28111341)
- [Cadmium Chloride results in increased abundance of Cadmium] which results in decreased expression of ZFP710 mRNA (PMID 37236586)
- [Cadmium Chloride results in increased abundance of Cadmium] which results in increased expression of ZFP719 mRNA (PMID 37236586)
- [Cadmium Chloride results in increased abundance of Cadmium] which results in increased expression of ZFP729A mRNA (PMID 37236586)
- [Cadmium Chloride results in increased abundance of Cadmium] which results in increased expression of ZFP74 mRNA (PMID 37236586)
- [Cadmium Chloride results in increased abundance of Cadmium] which results in decreased expression of ZFP746 mRNA (PMID 37236586)
- [Cadmium Chloride results in increased abundance of Cadmium] which results in increased expression of ZFP760 mRNA (PMID 37236586)
- [Cadmium Chloride results in increased abundance of Cadmium] which results in decreased expression of ZFP773 mRNA (PMID 37325564)
- [Cadmium Chloride results in increased abundance of Cadmium] which results in increased expression of ZFP78 mRNA (PMID 37236586)
- [Cadmium Chloride results in increased abundance of Cadmium] which results in decreased expression of ZFP781A mRNA (PMID 37236586)
- [Cadmium Chloride results in increased abundance of Cadmium] which results in decreased expression of ZFP788 mRNA (PMID 37236586)
- [Cadmium Chloride results in increased abundance of Cadmium] which results in increased expression of ZFP790 mRNA (PMID 37236586)
- [Cadmium Chloride results in increased abundance of Cadmium] which results in decreased expression of ZFP799 mRNA (PMID 37236586)
- [Cadmium Chloride results in increased abundance of Cadmium] which results in decreased expression of ZFP800 mRNA (PMID 37236586)
- [Cadmium Chloride results in increased abundance of Cadmium] which results in increased expression of ZFP809 mRNA (PMID 37236586)
- [Cadmium Chloride results in increased abundance of Cadmium] which results in increased expression of ZFP820 mRNA (PMID 28111341)
- [Cadmium Chloride results in increased abundance of Cadmium] which results in increased expression of ZFP821 mRNA (PMID 28111341)
- [Cadmium Chloride results in increased abundance of Cadmium] which results in decreased expression of ZFP827 mRNA (PMID 37325564)
- [Cadmium Chloride results in increased abundance of Cadmium] which results in decreased expression of ZFP839 mRNA (PMID 37236586)
- [Cadmium Chloride results in increased abundance of Cadmium] which results in decreased expression of ZFP85 mRNA (PMID 37236586)
- [Cadmium Chloride results in increased abundance of Cadmium] which results in decreased expression of ZFP931 mRNA (PMID 37236586)
- [Cadmium Chloride results in increased abundance of Cadmium] which results in increased expression of ZFP932 mRNA (PMID 37236586)
- [Cadmium Chloride results in increased abundance of Cadmium] which results in increased expression of ZFP933 mRNA (PMID 37236586)
- [Cadmium Chloride results in increased abundance of Cadmium] which results in increased expression of ZFP935 mRNA (PMID 37236586)
- [Cadmium Chloride results in increased abundance of Cadmium] which results in increased expression of ZFP937 mRNA (PMID 37236586)
- [Cadmium Chloride results in increased abundance of Cadmium] which results in decreased expression of ZFP94 mRNA (PMID 37236586)
- [Cadmium Chloride results in increased abundance of Cadmium] which results in decreased expression of ZFP941 mRNA (PMID 37236586)
- [Cadmium Chloride results in increased abundance of Cadmium] which results in decreased expression of ZFP943 mRNA (PMID 37236586)
- [Cadmium Chloride results in increased abundance of Cadmium] which results in decreased expression of ZFP944 mRNA (PMID 37236586)
- [Cadmium Chloride results in increased abundance of Cadmium] which results in increased expression of ZFP947 mRNA (PMID 37236586)
- [Cadmium Chloride results in increased abundance of Cadmium] which results in increased expression of ZFP948 mRNA (PMID 37236586)
- [Cadmium Chloride results in increased abundance of Cadmium] which results in decreased expression of ZFP950 mRNA (PMID 37236586)
- [Cadmium Chloride results in increased abundance of Cadmium] which results in increased expression of ZFP963 mRNA (PMID 37236586)
- [Cadmium Chloride results in increased abundance of Cadmium] which results in increased expression of ZFP971 mRNA (PMID 37236586)
- [Cadmium Chloride results in increased abundance of Cadmium] which results in increased expression of ZFP972 mRNA (PMID 37236586)
- [Cadmium Chloride results in increased abundance of Cadmium] which results in increased expression of ZFP980 mRNA (PMID 28111341)
- [Cadmium Chloride results in increased abundance of Cadmium] which results in increased expression of ZFP981 mRNA (PMID 28111341)
